ICY1 (SGD:S000004808)
Organism: Saccharomyces cerevisiae S288C
Type: Gene Ontology causal activity model

Annotated activities:
- ICY1 has no recorded molecular function [GO_REF:0000015]
- ICY1 has no recorded biological process [GO_REF:0000015]
Other statements:
- ICY1 (located in fungal-type vacuole membrane) [PMID 14562095]